# Cytochrome b (UniProt Q5EG31, BMDBP01547)

Organism: Bos taurus
Type: enzyme
General function: Energy production and conversion
Specific function: Component of the ubiquinol-cytochrome c reductase complex (complex III or cytochrome b-c1 complex) that is part of the mitochondrial respiratory chain. The b-c1 complex mediates electron transfer from ubiquinol to cytochrome c. Contributes to the generation of a proton gradient across the mitochondrial membrane that is then used for ATP synthesis.

## Associated metabolites
Heme